Interleukin-11 receptor
Class: catalytic receptor
Family: IL-6 receptor family
Subunits: Interleukin-11 receptor, α subunit|Interleukin-6 receptor, β subunit

Ligands:
- Endogenous: IL-11 [IL11] (agonist; human)
- Approved drug: oprelvekin (agonist, full agonist; human; PMID 18020592, 11033834)